Arachidoyl-ACPs (cpd22388) in ModelSEED biochemistry

formula C34H64N3O9PR2S, charge 0; SMILES *[NH2+][C@@H](COP(=O)([O-])OCC(C)(C)[C@@H](O)C(=O)NCCC(=O)NCCSC(=O)CCCCCCCCCCCCCCCCCCC)C(*)=O

Synonyms: Arachidoyl-PpsAE; C20-phosphopantetheine-L-serine(1-) residue; Icosanoyl-MAS; O-(S-eicosanoylpantetheine-4'-phosphoryl)-L-serine residue; an arachidoyl-[(phenol)carboxyphthiodiolenone synthase]; an arachidoyl-[acp]; an icosanoyl-[acp]; icosanoyl-[mycocerosic acid synthase]

MetaCyc Arachidoyl-ACPs, Arachidoyl-PpsAE, Icosanoyl-MAS; ChEBI 87848

Formed in:
- NADH + H+ + a trans-eicos-2-enoyl-[acp] <=> NAD + Arachidoyl-ACPs (rxn26644, EC 2.3.1.-)
- ATP + Arachidic acid + ACP <=> PPi + AMP + Arachidoyl-ACPs (rxn42176, EC 6.2.1.v)
- ACP + (arachidoyl)adenylate <=> AMP + H+ + Arachidoyl-ACPs (rxn48376)
Consumed in:
- H+ + Malonyl-CoA + Arachidoyl-ACPs <=> CoA + CO2 + 3-oxo-behenoyl-ACPs (rxn26658, EC 2.3.1.-)
- CoA + Arachidoyl-ACPs <=> Icosanoyl-CoA + ACP (rxn26679, EC 2.3.1.-)
- 8 NADPH + 12 H+ + 4 D-methylmalonyl-CoA + Arachidoyl-ACPs <=> 4 H2O + 8 NADP + 4 CoA + 4 CO2 + C32-mycocerosyl-MAS (rxn43489)
- 5 NADPH + 10 H+ + 3 Malonyl-CoA + Arachidoyl-ACPs <=> 2 H2O + 5 NADP + 5 CoA + 5 CO2 + C32-carboxyphthiodiolenone-PpsAE (rxn44555)
- Malonyl-acyl-carrierprotein- + Arachidoyl-ACPs <=> CO2 + ACP + 3-oxo-behenoyl-ACPs (rxn58199)